Model for the control of oocyte meiotic maturation in C
SACY-1 DEAD-Box Helicase Links the Somatic Control of Oocyte Meiotic Maturation to the Sperm-to-Oocyte Switch and Gamete Maintenance in Caenorhabditis elegans. Seongseop Kim, et al. Genetics. 2012 Nov;192(3):905-928. PMC3522166, F11

Model for the control of oocyte meiotic maturation in C. elegans. MSP signaling for oocyte meiotic maturation requires Gαs–ACY-4–PKA activity in the gonadal sheath cells. PDE-6 and TWK-1 may function in the gonadal sheath cells as negative regulators of meiotic maturation. The gonadal sheath cells inhibit meiotic maturation in part via gap-junctional communication involving the innexins INX-8 and INX-9 in the gonadal sheath cells (T. Starich and D. Greenstein, unpublished data) and INX-14 and INX-22 in oocytes (). SACY-1 is a strong negative regulator of meiotic maturation that functions in the germ line upstream of, or in parallel to, the positive regulators OMA-1 and OMA-2. CoREST-like complex has a function in the germ line that is needed for the dependence of meiotic maturation on the Gαs–ACY-4–PKA sheath cell pathway. For illustrative purposes, TWK-1 and sheath cell MSP binding activity are displayed in a localized fashion, though this is unlikely to be the case (Govidan et al. 2009; this work).

Possible Caenorhabditis elegans genes, matched automatically to the figure's text: gsa-1, goa-1, acy-4, pde-6, kin-2, kin-1, twk-1, inx-8, inx-9, inx-14, inx-22, sacy-1, oma-1, oma-2
